# EBV LMP1 to PI3K signaling pathway
KEGG network element N00485, Homo sapiens
Type: Pathogen

Definition
LMP1 -> (TRAF3,TRAF5) -> PI3K

Steps
1. LMP1 activates (TRAF3,TRAF5).
2. (TRAF3,TRAF5) activates PI3K (PIK3CA, PIK3CB, PIK3CD).

Perturbants
K19459 (LMP1)  LMP1; EBV latent membrane protein 1

Genes
TRAF3; TNF receptor associated factor 3 (GeneID 7187)
TRAF5; TNF receptor associated factor 5 (GeneID 7188)
PIK3CA; phosphatidylinositol-4,5-bisphosphate 3-kinase catalytic subunit alpha (GeneID 5290)
PIK3CB; phosphatidylinositol-4,5-bisphosphate 3-kinase catalytic subunit beta (GeneID 5291)
PIK3CD; phosphatidylinositol-4,5-bisphosphate 3-kinase catalytic subunit delta (GeneID 5293)

Network maps
Epstein-Barr virus (EBV) (nt06165)

Pathways
Epstein-Barr virus infection (hsa05169)

Diseases
Burkitt lymphoma (H00008)
Hodgkin lymphoma (H00007)
Nasopharyngeal cancer (H00054)

References
Dawson CW et al. The role of the EBV-encoded latent membrane proteins LMP1 and LMP2 in the pathogenesis of nasopharyngeal carcinoma (NPC). Semin Cancer Biol 22:144-53 (2012) doi:10.1016/j.semcancer.2012.01.004
Young LS and Rickinson AB. Epstein-Barr virus: 40 years on. Nat Rev Cancer 4:757-68 (2004) doi:10.1038/nrc1452
Cai Q et al. Epstein-Barr virus-positive T/NK-cell lymphoproliferative disorders. Exp Mol Med 47:e133 (2015) doi:10.1038/emm.2014.105
Zheng H et al. Role of Epstein-Barr virus encoded latent membrane protein 1 in the carcinogenesis of nasopharyngeal carcinoma. Cell Mol Immunol 4:185-96 (2007)
